SynGO synapse annotation of Grip2
GO-CAM causal activity model. Organism: Mus musculus.
Rationale: This paper describes experiments on GRIP1/2 double-knockout neurons demonstrating that GRIP1 is required for activity-induced recycling of AMPARs (but not endocytosis or steady-state AMAPR surface levels), and that GRIP1 is associated with endosomes, as well as proteins of the exocyst complex targeting AMPAR-containing endosomes to the membrane. Together, these studies indicate that GRIP1 and 2 are required for AMPAR transport from endosomes to the postsynaptic membrane. Experimental description: from the main text: "neuronal cultures were prepared from GRIP1 conditional (flox/flox) and GRIP2 conventional (-/-) KO mice."
Gene products: Grip2

Annotated activities:
1. activity of Grip2 [PMID 20956289]
   part of: neurotransmitter receptor transport, endosome to postsynaptic membrane (occurs in glutamatergic synapse (part of cerebral cortex)) [PMID 20956289]